aminopropanol phosphate biosynthesis I (MetaCyc pathway; reactions matched in BKMS-react)

- threonine-phosphate decarboxylase (EC 4.1.1.81): L-threonine O-3-phosphate = (R)-1-aminopropan-2-yl phosphate + CO2
   note: natural substrates
   ids: KEGG R06530; MetaCyc 4.1.1.81-RXN; BRENDA BR48003
- L-threonine kinase (EC 2.7.1.177): ATP + L-threonine = ADP + O-phospho-L-threonine
   note: L-threonine kinase, pduX; natural substrates
   ids: KEGG R06531; MetaCyc RXN-8626; SABIO-RK 15510; BRENDA BR50002
Gene names in square brackets are Swiss-Prot proteins with that EC number.